ELAV-like protein 1
KEGG ortholog K13088
Symbol: ELAVL1, HUR

## Pathways
* AMPK signaling pathway (map04152)
* IL-17 signaling pathway (map04657)

## Functional classification
* KEGG Orthology (KO) > Brite Hierarchies > Protein families: genetic information processing > Messenger RNA biogenesis
* KEGG Orthology (KO) > Brite Hierarchies > Protein families: genetic information processing > Spliceosome
* Messenger RNA biogenesis > Eukaryotic type > mRNA surveillance and transport factors > Transport factors > Ran-mediated transport factors
* Messenger RNA biogenesis > Eukaryotic type > mRNA surveillance and transport factors > mRNA cycle factors > Stress granule specific factors
* Spliceosome > Common components > Common spliceosomal components > General mRNP proteins

## Genes in model organisms
* Homo sapiens (human): ELAVL1
* Mus musculus (house mouse): Elavl1
* Rattus norvegicus (rat): Elavl1
* Danio rerio (zebrafish): elavl1b, elavl1a

## References
* Ma WJ et al. Cloning and characterization of HuR, a ubiquitously expressed Elav-like protein. J Biol Chem 271:8144-51 (1996) PMID:8626503
* Weidensdorfer D et al. Control of c-myc mRNA stability by IGF2BP1-associated cytoplasmic RNPs. RNA 15:104-15 (2009) doi:10.1261/rna.1175909
